Regulated entity: NEUROG1
Type: protein
Organism: Homo sapiens
Identifier: Q92886
Protein name: Neurogenin-1

Curated causal relations that act on it:
1. MAPK7 (Mitogen-activated protein kinase 7) up-regulates the activity of NEUROG1 by phosphorylation.
  Evidence (PMID 19365559; Homo sapiens): Activation of ERK5 potentiates while inhibition of ERK5 attenuates Neurog1 stimulated neurogenesis. ERK5 directly phosphorylated Neurog1 in vitro and modulated the transcriptional and pro-neural activity of Neurog1 in cortical progenitors.
2. NEUROG3 (Neurogenin-3) increases the expression of NEUROG1 by transcriptional regulation (indirect).
  Evidence (PMID 19028584; Homo sapiens): Ngn3 overexpression altered the expression of a number of regulatory genes, including ash1, ath3, ath5, chx10, neuroD, ngn1, ngn2, and NSCL1. Early gene ngn1 was induced, but ash1, ngn2, ath3, and chx10, whose expressions persist through later phases of neurogenesis, were down-regulated.
3. CHD8 (ATP-dependent chromatin remodeler CHD8) down-regulates the quantity of NEUROG1 by transcriptional regulation.
  Evidence (PMID 32839322; Mus musculus): Many of the most significantly up-regulated genes in Chd8+/− and Chd8−/− NPCs are involved in later stages of neuronal development, including Ascl1 [a central driver of neural reprogramming (29)], Dcx, Map2, Nefm, Neurod4, and Neurog1 (Fig. 2 E and F). Additionally, we found that Sox3 is derepressed in both Chd8+/− and Chd8−/− NPCs, and several other Sox TF members (Sox2, Sox7, and Sox11) became derepressed in the Chd8−/− cells
4. HES1 (Transcription factor HES-1) represses the expression of NEUROG1 by transcriptional regulation (indirect).
  Evidence (PMID 30030829; Mus musculus, neuron): The basic-helixloop-helix factors HES1 and HES5 repress the expression of the proneural genes (Ascl1, Atoh1, Neurog1 and Neurog2) and thereby inhibit NSCs differentiation and neuron production
5. HES5 (Transcription factor HES-5) represses the expression of NEUROG1 by transcriptional regulation (indirect).
  Evidence (PMID 30030829; Mus musculus, neuron): The basic-helixloop-helix factors HES1 and HES5 repress the expression of the proneural genes (Ascl1, Atoh1, Neurog1 and Neurog2) and thereby inhibit NSCs differentiation and neuron production